Secondary metabolite biosynthesis in Pestalotiopsis microspora (Plastic-eating fungus) (Pestalotia microspora)

Class: Secondary metabolite biosynthesis

Member: Esterase GME11355, gene GME11355, UniProt A0A5B8YVD7, EC 3.1.2.-
  Function: Esterase; part of the gene cluster that mediates the biosynthesis of dibenzodioxocinones such as pestalotiollide B, a novel class of inhibitors against cholesterol ester transfer protein (CEPT) (PubMed:31474098). The biosynthesis initiates from condensation of acetate and malonate units catalyzed by the non-reducing PKS pks8/GME11356. Pks8/GME11356 lacks a thioesterase (TE) domain, which is important to the cyclizing of the third ring of atrochrysone carboxylic acid, and the esterase GME11355 might play the role of TE and catalyzes the cyclization reaction of the C ring. The lactamase-like protein GME11357 (or other beta-lactamases in Pestalotiopsis microspora) probably hydrolyzes the thioester bond between the ACP of pks8/GME11356 and the intermediate to release atrochrysone carboxylic acid, which is spontaneously dehydrates to form endocrocin anthrone. Endocrocin anthrone is further converted to emodin via the endocrocin intermediate. Emodin is then oxidized by several enzymes such as the Baeyer-Villiger oxidase GME11358, the oxidoreductase GME11367, the short chain dehydrogenase/reductase GME11373, as well as by other oxidoreductases from the cluster, to modify the A and C rings and open the B ring, and finally yield monodictyphenone. The prenyltransferase GME11375 may catalyze the addition reaction between the C5 side chains and the carbon bone of dibenzodioxocinones. The remaining biochemical reactions to the final product dibenzodioxocinones should be methylation catalyzed by methyltransferase GME11366 and reduction and lactonization reaction catalyzed by a series of oxidordeuctases (Probable).
  Evidence for the pathway: experimental (PMID:31474098)
Member: Lactamase-like protein GME11357, gene GME11357, UniProt A0A5B8YUX5, EC 3.1.2.-
  Cofactors: Zn(2+)
  Function: Lactamase-like protein; part of the gene cluster that mediates the biosynthesis of dibenzodioxocinones such as pestalotiollide B, a novel class of inhibitors against cholesterol ester transfer protein (CEPT) (PubMed:31474098). The biosynthesis initiates from condensation of acetate and malonate units catalyzed by the non-reducing PKS pks8/GME11356. Pks8/GME11356 lacks a thioesterase (TE) domain, which is important to the cyclizing of the third ring of atrochrysone carboxylic acid, and the esterase GME11355 might play the role of TE and catalyzes the cyclization reaction of the C ring. The lactamase-like protein GME11357 (or other beta-lactamases in Pestalotiopsis microspora) probably hydrolyzes the thioester bond between the ACP of pks8/GME11356 and the intermediate to release atrochrysone carboxylic acid, which is spontaneously dehydrates to form endocrocin anthrone. Endocrocin anthrone is further converted to emodin via the endocrocin intermediate. Emodin is then oxidized by several enzymes such as the Baeyer-Villiger oxidase GME11358, the oxidoreductase GME11367, the short chain dehydrogenase/reductase GME11373, as well as by other oxidoreductases from the cluster, to modify the A and C rings and open the B ring, and finally yield monodictyphenone. The prenyltransferase GME11375 may catalyze the addition reaction between the C5 side chains and the carbon bone of dibenzodioxocinones. The remaining biochemical reactions to the final product dibenzodioxocinones should be methylation catalyzed by methyltransferase GME11366 and reduction and lactonization reaction catalyzed by a series of oxidordeuctases (Probable).
  Evidence for the pathway: curator inference (PMID:31474098)
Member: Baeyer-Villiger oxidase GME11358, gene GME11358, UniProt A0A5B8YXH5, EC 1.-.-.-
  Function: Baeyer-Villiger oxidase; part of the gene cluster that mediates the biosynthesis of dibenzodioxocinones such as pestalotiollide B, a novel class of inhibitors against cholesterol ester transfer protein (CEPT) (PubMed:31474098). The biosynthesis initiates from condensation of acetate and malonate units catalyzed by the non-reducing PKS pks8/GME11356. Pks8/GME11356 lacks a thioesterase (TE) domain, which is important to the cyclizing of the third ring of atrochrysone carboxylic acid, and the esterase GME11355 might play the role of TE and catalyzes the cyclization reaction of the C ring. The lactamase-like protein GME11357 (or other beta-lactamases in Pestalotiopsis microspora) probably hydrolyzes the thioester bond between the ACP of pks8/GME11356 and the intermediate to release atrochrysone carboxylic acid, which is spontaneously dehydrates to form endocrocin anthrone. Endocrocin anthrone is further converted to emodin via the endocrocin intermediate. Emodin is then oxidized by several enzymes such as the Baeyer-Villiger oxidase GME11358, the oxidoreductase GME11367, the short chain dehydrogenase/reductase GME11373, as well as by other oxidoreductases from the cluster, to modify the A and C rings and open the B ring, and finally yield monodictyphenone. The prenyltransferase GME11375 may catalyze the addition reaction between the C5 side chains and the carbon bone of dibenzodioxocinones. The remaining biochemical reactions to the final product dibenzodioxocinones should be methylation catalyzed by methyltransferase GME11366 and reduction and lactonization reaction catalyzed by a series of oxidordeuctases (Probable).
  Evidence for the pathway: curator inference (PMID:31474098)
Member: Short-chain dehydrogenase/reductase GME11359, gene GME11359, UniProt A0A5B8YU33, EC 1.1.1.-
  Function: Short-chain dehydrogenase/reductase; part of the gene cluster that mediates the biosynthesis of dibenzodioxocinones such as pestalotiollide B, a novel class of inhibitors against cholesterol ester transfer protein (CEPT) (PubMed:31474098). The biosynthesis initiates from condensation of acetate and malonate units catalyzed by the non-reducing PKS pks8/GME11356. Pks8/GME11356 lacks a thioesterase (TE) domain, which is important to the cyclizing of the third ring of atrochrysone carboxylic acid, and the esterase GME11355 might play the role of TE and catalyzes the cyclization reaction of the C ring. The lactamase-like protein GME11357 (or other beta-lactamases in Pestalotiopsis microspora) probably hydrolyzes the thioester bond between the ACP of pks8/GME11356 and the intermediate to release atrochrysone carboxylic acid, which is spontaneously dehydrates to form endocrocin anthrone. Endocrocin anthrone is further converted to emodin via the endocrocin intermediate. Emodin is then oxidized by several enzymes such as the Baeyer-Villiger oxidase GME11358, the oxidoreductase GME11367, the short chain dehydrogenase/reductase GME11373, as well as by other oxidoreductases from the cluster, to modify the A and C rings and open the B ring, and finally yield monodictyphenone. The prenyltransferase GME11375 may catalyze the addition reaction between the C5 side chains and the carbon bone of dibenzodioxocinones. The remaining biochemical reactions to the final product dibenzodioxocinones should be methylation catalyzed by methyltransferase GME11366 and reduction and lactonization reaction catalyzed by a series of oxidordeuctases (Probable).
  Evidence for the pathway: curator inference (PMID:31474098)
Member: Short-chain dehydrogenase/reductase GME11361, gene GME11361, UniProt A0A5B8YU68, EC 1.1.1.-
  Function: Short-chain dehydrogenase/reductase; part of the gene cluster that mediates the biosynthesis of dibenzodioxocinones such as pestalotiollide B, a novel class of inhibitors against cholesterol ester transfer protein (CEPT) (PubMed:31474098). The biosynthesis initiates from condensation of acetate and malonate units catalyzed by the non-reducing PKS pks8/GME11356. Pks8/GME11356 lacks a thioesterase (TE) domain, which is important to the cyclizing of the third ring of atrochrysone carboxylic acid, and the esterase GME11355 might play the role of TE and catalyzes the cyclization reaction of the C ring. The lactamase-like protein GME11357 (or other beta-lactamases in Pestalotiopsis microspora) probably hydrolyzes the thioester bond between the ACP of pks8/GME11356 and the intermediate to release atrochrysone carboxylic acid, which is spontaneously dehydrates to form endocrocin anthrone. Endocrocin anthrone is further converted to emodin via the endocrocin intermediate. Emodin is then oxidized by several enzymes such as the Baeyer-Villiger oxidase GME11358, the oxidoreductase GME11367, the short chain dehydrogenase/reductase GME11373, as well as by other oxidoreductases from the cluster, to modify the A and C rings and open the B ring, and finally yield monodictyphenone. The prenyltransferase GME11375 may catalyze the addition reaction between the C5 side chains and the carbon bone of dibenzodioxocinones. The remaining biochemical reactions to the final product dibenzodioxocinones should be methylation catalyzed by methyltransferase GME11366 and reduction and lactonization reaction catalyzed by a series of oxidordeuctases (Probable).
  Evidence for the pathway: curator inference (PMID:31474098)
Member: Dehydrogenase GME11362, gene GME11362, UniProt A0A5B8YW44, EC 1.1.-.-
  Function: Dehydrogenase; part of the gene cluster that mediates the biosynthesis of dibenzodioxocinones such as pestalotiollide B, a novel class of inhibitors against cholesterol ester transfer protein (CEPT) (PubMed:31474098). The biosynthesis initiates from condensation of acetate and malonate units catalyzed by the non-reducing PKS pks8/GME11356. Pks8/GME11356 lacks a thioesterase (TE) domain, which is important to the cyclizing of the third ring of atrochrysone carboxylic acid, and the esterase GME11355 might play the role of TE and catalyzes the cyclization reaction of the C ring. The lactamase-like protein GME11357 (or other beta-lactamases in Pestalotiopsis microspora) probably hydrolyzes the thioester bond between the ACP of pks8/GME11356 and the intermediate to release atrochrysone carboxylic acid, which is spontaneously dehydrates to form endocrocin anthrone. Endocrocin anthrone is further converted to emodin via the endocrocin intermediate. Emodin is then oxidized by several enzymes such as the Baeyer-Villiger oxidase GME11358, the oxidoreductase GME11367, the short chain dehydrogenase/reductase GME11373, as well as by other oxidoreductases from the cluster, to modify the A and C rings and open the B ring, and finally yield monodictyphenone. The prenyltransferase GME11375 may catalyze the addition reaction between the C5 side chains and the carbon bone of dibenzodioxocinones. The remaining biochemical reactions to the final product dibenzodioxocinones should be methylation catalyzed by methyltransferase GME11366 and reduction and lactonization reaction catalyzed by a series of oxidordeuctases (Probable).
  Evidence for the pathway: experimental (PMID:31474098)
Member: Cytochrome P450 monooxygenase GME11363, gene GME11363, UniProt A0A5B8YU73, EC 1.-.-.-
  Cofactors: heme
  Location: Membrane; Single-pass membrane protein
  Function: Cytochrome P450 monooxygenase; part of the gene cluster that mediates the biosynthesis of dibenzodioxocinones such as pestalotiollide B, a novel class of inhibitors against cholesterol ester transfer protein (CEPT) (PubMed:31474098). The biosynthesis initiates from condensation of acetate and malonate units catalyzed by the non-reducing PKS pks8/GME11356. Pks8/GME11356 lacks a thioesterase (TE) domain, which is important to the cyclizing of the third ring of atrochrysone carboxylic acid, and the esterase GME11355 might play the role of TE and catalyzes the cyclization reaction of the C ring. The lactamase-like protein GME11357 (or other beta-lactamases in Pestalotiopsis microspora) probably hydrolyzes the thioester bond between the ACP of pks8/GME11356 and the intermediate to release atrochrysone carboxylic acid, which is spontaneously dehydrates to form endocrocin anthrone. Endocrocin anthrone is further converted to emodin via the endocrocin intermediate. Emodin is then oxidized by several enzymes such as the Baeyer-Villiger oxidase GME11358, the oxidoreductase GME11367, the short chain dehydrogenase/reductase GME11373, as well as by other oxidoreductases from the cluster, to modify the A and C rings and open the B ring, and finally yield monodictyphenone. The prenyltransferase GME11375 may catalyze the addition reaction between the C5 side chains and the carbon bone of dibenzodioxocinones. The remaining biochemical reactions to the final product dibenzodioxocinones should be methylation catalyzed by methyltransferase GME11366 and reduction and lactonization reaction catalyzed by a series of oxidordeuctases (Probable).
  Evidence for the pathway: curator inference (PMID:31474098)
Member: Putative monooxygenase GME11364, gene GME11364, UniProt A0A5B8YU67, EC 1.-.-.-
  Function: Putative monooxygenase; part of the gene cluster that mediates the biosynthesis of dibenzodioxocinones such as pestalotiollide B, a novel class of inhibitors against cholesterol ester transfer protein (CEPT) (PubMed:31474098). The biosynthesis initiates from condensation of acetate and malonate units catalyzed by the non-reducing PKS pks8/GME11356. Pks8/GME11356 lacks a thioesterase (TE) domain, which is important to the cyclizing of the third ring of atrochrysone carboxylic acid, and the esterase GME11355 might play the role of TE and catalyzes the cyclization reaction of the C ring. The lactamase-like protein GME11357 (or other beta-lactamases in Pestalotiopsis microspora) probably hydrolyzes the thioester bond between the ACP of pks8/GME11356 and the intermediate to release atrochrysone carboxylic acid, which is spontaneously dehydrates to form endocrocin anthrone. Endocrocin anthrone is further converted to emodin via the endocrocin intermediate. Emodin is then oxidized by several enzymes such as the Baeyer-Villiger oxidase GME11358, the oxidoreductase GME11367, the short chain dehydrogenase/reductase GME11373, as well as by other oxidoreductases from the cluster, to modify the A and C rings and open the B ring, and finally yield monodictyphenone. The prenyltransferase GME11375 may catalyze the addition reaction between the C5 side chains and the carbon bone of dibenzodioxocinones. The remaining biochemical reactions to the final product dibenzodioxocinones should be methylation catalyzed by methyltransferase GME11366 and reduction and lactonization reaction catalyzed by a series of oxidordeuctases (Probable).
  Evidence for the pathway: curator inference (PMID:31474098)
Member: Oxidoreductase GME11365, gene GME11365, UniProt A0A5B8YWJ2, EC 1.-.-.-
  Function: Oxidoreductase; part of the gene cluster that mediates the biosynthesis of dibenzodioxocinones such as pestalotiollide B, a novel class of inhibitors against cholesterol ester transfer protein (CEPT) (PubMed:31474098). The biosynthesis initiates from condensation of acetate and malonate units catalyzed by the non-reducing PKS pks8/GME11356. Pks8/GME11356 lacks a thioesterase (TE) domain, which is important to the cyclizing of the third ring of atrochrysone carboxylic acid, and the esterase GME11355 might play the role of TE and catalyzes the cyclization reaction of the C ring. The lactamase-like protein GME11357 (or other beta-lactamases in Pestalotiopsis microspora) probably hydrolyzes the thioester bond between the ACP of pks8/GME11356 and the intermediate to release atrochrysone carboxylic acid, which is spontaneously dehydrates to form endocrocin anthrone. Endocrocin anthrone is further converted to emodin via the endocrocin intermediate. Emodin is then oxidized by several enzymes such as the Baeyer-Villiger oxidase GME11358, the oxidoreductase GME11367, the short chain dehydrogenase/reductase GME11373, as well as by other oxidoreductases from the cluster, to modify the A and C rings and open the B ring, and finally yield monodictyphenone. The prenyltransferase GME11375 may catalyze the addition reaction between the C5 side chains and the carbon bone of dibenzodioxocinones. The remaining biochemical reactions to the final product dibenzodioxocinones should be methylation catalyzed by methyltransferase GME11366 and reduction and lactonization reaction catalyzed by a series of oxidordeuctases (Probable).
  Evidence for the pathway: curator inference (PMID:31474098)
Member: O-methyltransferase GME11366, gene GME11366, UniProt A0A5B8YVD8, EC 2.1.1.-
  Function: O-methyltransferase; part of the gene cluster that mediates the biosynthesis of dibenzodioxocinones such as pestalotiollide B, a novel class of inhibitors against cholesterol ester transfer protein (CEPT) (PubMed:31474098). The biosynthesis initiates from condensation of acetate and malonate units catalyzed by the non-reducing PKS pks8/GME11356. Pks8/GME11356 lacks a thioesterase (TE) domain, which is important to the cyclizing of the third ring of atrochrysone carboxylic acid, and the esterase GME11355 might play the role of TE and catalyzes the cyclization reaction of the C ring. The lactamase-like protein GME11357 (or other beta-lactamases in Pestalotiopsis microspora) probably hydrolyzes the thioester bond between the ACP of pks8/GME11356 and the intermediate to release atrochrysone carboxylic acid, which is spontaneously dehydrates to form endocrocin anthrone. Endocrocin anthrone is further converted to emodin via the endocrocin intermediate. Emodin is then oxidized by several enzymes such as the Baeyer-Villiger oxidase GME11358, the oxidoreductase GME11367, the short chain dehydrogenase/reductase GME11373, as well as by other oxidoreductases from the cluster, to modify the A and C rings and open the B ring, and finally yield monodictyphenone. The prenyltransferase GME11375 may catalyze the addition reaction between the C5 side chains and the carbon bone of dibenzodioxocinones. The remaining biochemical reactions to the final product dibenzodioxocinones should be methylation catalyzed by methyltransferase GME11366 and reduction and lactonization reaction catalyzed by a series of oxidordeuctases (Probable).
  Evidence for the pathway: curator inference (PMID:31474098)
Member: Oxidoreductase GME11367, gene GME11367, UniProt A0A5B8YUY5, EC 1.-.-.-
  Function: Oxidoreductase; part of the gene cluster that mediates the biosynthesis of dibenzodioxocinones such as pestalotiollide B, a novel class of inhibitors against cholesterol ester transfer protein (CEPT) (PubMed:31474098). The biosynthesis initiates from condensation of acetate and malonate units catalyzed by the non-reducing PKS pks8/GME11356. Pks8/GME11356 lacks a thioesterase (TE) domain, which is important to the cyclizing of the third ring of atrochrysone carboxylic acid, and the esterase GME11355 might play the role of TE and catalyzes the cyclization reaction of the C ring. The lactamase-like protein GME11357 (or other beta-lactamases in Pestalotiopsis microspora) probably hydrolyzes the thioester bond between the ACP of pks8/GME11356 and the intermediate to release atrochrysone carboxylic acid, which is spontaneously dehydrates to form endocrocin anthrone. Endocrocin anthrone is further converted to emodin via the endocrocin intermediate. Emodin is then oxidized by several enzymes such as the Baeyer-Villiger oxidase GME11358, the oxidoreductase GME11367, the short chain dehydrogenase/reductase GME11373, as well as by other oxidoreductases from the cluster, to modify the A and C rings and open the B ring, and finally yield monodictyphenone. The prenyltransferase GME11375 may catalyze the addition reaction between the C5 side chains and the carbon bone of dibenzodioxocinones. The remaining biochemical reactions to the final product dibenzodioxocinones should be methylation catalyzed by methyltransferase GME11366 and reduction and lactonization reaction catalyzed by a series of oxidordeuctases (Probable).
  Evidence for the pathway: curator inference (PMID:31474098)
Member: Aryl-alcohol dehydrogenase GME11368, gene GME11368, UniProt A0A5B8YXI2, EC 1.1.1.-
  Function: Aryl-alcohol dehydrogenase; part of the gene cluster that mediates the biosynthesis of dibenzodioxocinones such as pestalotiollide B, a novel class of inhibitors against cholesterol ester transfer protein (CEPT) (PubMed:31474098). The biosynthesis initiates from condensation of acetate and malonate units catalyzed by the non-reducing PKS pks8/GME11356. Pks8/GME11356 lacks a thioesterase (TE) domain, which is important to the cyclizing of the third ring of atrochrysone carboxylic acid, and the esterase GME11355 might play the role of TE and catalyzes the cyclization reaction of the C ring. The lactamase-like protein GME11357 (or other beta-lactamases in Pestalotiopsis microspora) probably hydrolyzes the thioester bond between the ACP of pks8/GME11356 and the intermediate to release atrochrysone carboxylic acid, which is spontaneously dehydrates to form endocrocin anthrone. Endocrocin anthrone is further converted to emodin via the endocrocin intermediate. Emodin is then oxidized by several enzymes such as the Baeyer-Villiger oxidase GME11358, the oxidoreductase GME11367, the short chain dehydrogenase/reductase GME11373, as well as by other oxidoreductases from the cluster, to modify the A and C rings and open the B ring, and finally yield monodictyphenone. The prenyltransferase GME11375 may catalyze the addition reaction between the C5 side chains and the carbon bone of dibenzodioxocinones. The remaining biochemical reactions to the final product dibenzodioxocinones should be methylation catalyzed by methyltransferase GME11366 and reduction and lactonization reaction catalyzed by a series of oxidordeuctases (Probable).
  Evidence for the pathway: curator inference (PMID:31474098)
Member: MFS-type transporter GME11371, gene GME11371, UniProt A0A5B8YU71
  Location: Cell membrane; Multi-pass membrane protein
  Function: MFS-type transporter; part of the gene cluster that mediates the biosynthesis of dibenzodioxocinones such as pestalotiollide B, a novel class of inhibitors against cholesterol ester transfer protein (CEPT) (PubMed:31474098). essential for dibenzodioxocinones biosynthesis and may be involved in the secretion of the cluster products (Probable).
  Evidence for the pathway: experimental (PMID:31474098)
Member: Dehydratase GME11372, gene GME11372, UniProt A0A5B8YW48, EC 4.2.1.-
  Function: Dehydratase; part of the gene cluster that mediates the biosynthesis of dibenzodioxocinones such as pestalotiollide B, a novel class of inhibitors against cholesterol ester transfer protein (CEPT) (PubMed:31474098). The biosynthesis initiates from condensation of acetate and malonate units catalyzed by the non-reducing PKS pks8/GME11356. Pks8/GME11356 lacks a thioesterase (TE) domain, which is important to the cyclizing of the third ring of atrochrysone carboxylic acid, and the esterase GME11355 might play the role of TE and catalyzes the cyclization reaction of the C ring. The lactamase-like protein GME11357 (or other beta-lactamases in Pestalotiopsis microspora) probably hydrolyzes the thioester bond between the ACP of pks8/GME11356 and the intermediate to release atrochrysone carboxylic acid, which is spontaneously dehydrates to form endocrocin anthrone. Endocrocin anthrone is further converted to emodin via the endocrocin intermediate. Emodin is then oxidized by several enzymes such as the Baeyer-Villiger oxidase GME11358, the oxidoreductase GME11367, the short chain dehydrogenase/reductase GME11373, as well as by other oxidoreductases from the cluster, to modify the A and C rings and open the B ring, and finally yield monodictyphenone. The prenyltransferase GME11375 may catalyze the addition reaction between the C5 side chains and the carbon bone of dibenzodioxocinones. The remaining biochemical reactions to the final product dibenzodioxocinones should be methylation catalyzed by methyltransferase GME11366 and reduction and lactonization reaction catalyzed by a series of oxidordeuctases (Probable).
  Evidence for the pathway: curator inference (PMID:31474098)
Member: Short-chain dehydrogenase/reductase GME11373, gene GME11373, UniProt A0A5B8YU81, EC 1.1.1.-
  Function: Short-chain dehydrogenase/reductase; part of the gene cluster that mediates the biosynthesis of dibenzodioxocinones such as pestalotiollide B, a novel class of inhibitors against cholesterol ester transfer protein (CEPT) (PubMed:31474098). The biosynthesis initiates from condensation of acetate and malonate units catalyzed by the non-reducing PKS pks8/GME11356. Pks8/GME11356 lacks a thioesterase (TE) domain, which is important to the cyclizing of the third ring of atrochrysone carboxylic acid, and the esterase GME11355 might play the role of TE and catalyzes the cyclization reaction of the C ring. The lactamase-like protein GME11357 (or other beta-lactamases in Pestalotiopsis microspora) probably hydrolyzes the thioester bond between the ACP of pks8/GME11356 and the intermediate to release atrochrysone carboxylic acid, which is spontaneously dehydrates to form endocrocin anthrone. Endocrocin anthrone is further converted to emodin via the endocrocin intermediate. Emodin is then oxidized by several enzymes such as the Baeyer-Villiger oxidase GME11358, the oxidoreductase GME11367, the short chain dehydrogenase/reductase GME11373, as well as by other oxidoreductases from the cluster, to modify the A and C rings and open the B ring, and finally yield monodictyphenone. The prenyltransferase GME11375 may catalyze the addition reaction between the C5 side chains and the carbon bone of dibenzodioxocinones. The remaining biochemical reactions to the final product dibenzodioxocinones should be methylation catalyzed by methyltransferase GME11366 and reduction and lactonization reaction catalyzed by a series of oxidordeuctases (Probable).
  Evidence for the pathway: curator inference (PMID:31474098)
Member: Acyl--CoA ligase GME11374, gene GME11374, UniProt A0A5B8YU69, EC 6.2.1.-
  Function: Acyl--CoA ligase; part of the gene cluster that mediates the biosynthesis of dibenzodioxocinones such as pestalotiollide B, a novel class of inhibitors against cholesterol ester transfer protein (CEPT) (PubMed:31474098). The biosynthesis initiates from condensation of acetate and malonate units catalyzed by the non-reducing PKS pks8/GME11356. Pks8/GME11356 lacks a thioesterase (TE) domain, which is important to the cyclizing of the third ring of atrochrysone carboxylic acid, and the esterase GME11355 might play the role of TE and catalyzes the cyclization reaction of the C ring. The lactamase-like protein GME11357 (or other beta-lactamases in Pestalotiopsis microspora) probably hydrolyzes the thioester bond between the ACP of pks8/GME11356 and the intermediate to release atrochrysone carboxylic acid, which is spontaneously dehydrates to form endocrocin anthrone. Endocrocin anthrone is further converted to emodin via the endocrocin intermediate. Emodin is then oxidized by several enzymes such as the Baeyer-Villiger oxidase GME11358, the oxidoreductase GME11367, the short chain dehydrogenase/reductase GME11373, as well as by other oxidoreductases from the cluster, to modify the A and C rings and open the B ring, and finally yield monodictyphenone. The prenyltransferase GME11375 may catalyze the addition reaction between the C5 side chains and the carbon bone of dibenzodioxocinones. The remaining biochemical reactions to the final product dibenzodioxocinones should be methylation catalyzed by methyltransferase GME11366 and reduction and lactonization reaction catalyzed by a series of oxidordeuctases (Probable).
  Evidence for the pathway: curator inference (PMID:31474098)
Member: Prenyltransferase GME11375, gene GME11375, UniProt A0A5B8YWJ9, EC 2.5.1.-
  Function: Prenyltransferase; part of the gene cluster that mediates the biosynthesis of dibenzodioxocinones such as pestalotiollide B, a novel class of inhibitors against cholesterol ester transfer protein (CEPT) (PubMed:31474098). The biosynthesis initiates from condensation of acetate and malonate units catalyzed by the non-reducing PKS pks8/GME11356. Pks8/GME11356 lacks a thioesterase (TE) domain, which is important to the cyclizing of the third ring of atrochrysone carboxylic acid, and the esterase GME11355 might play the role of TE and catalyzes the cyclization reaction of the C ring. The lactamase-like protein GME11357 (or other beta-lactamases in Pestalotiopsis microspora) probably hydrolyzes the thioester bond between the ACP of pks8/GME11356 and the intermediate to release atrochrysone carboxylic acid, which is spontaneously dehydrates to form endocrocin anthrone. Endocrocin anthrone is further converted to emodin via the endocrocin intermediate. Emodin is then oxidized by several enzymes such as the Baeyer-Villiger oxidase GME11358, the oxidoreductase GME11367, the short chain dehydrogenase/reductase GME11373, as well as by other oxidoreductases from the cluster, to modify the A and C rings and open the B ring, and finally yield monodictyphenone. The prenyltransferase GME11375 may catalyze the addition reaction between the C5 side chains and the carbon bone of dibenzodioxocinones. The remaining biochemical reactions to the final product dibenzodioxocinones should be methylation catalyzed by methyltransferase GME11366 and reduction and lactonization reaction catalyzed by a series of oxidordeuctases (Probable).
  Evidence for the pathway: experimental (PMID:31474098)
Member: Non-reducing polyketide synthase 8, gene pks8, UniProt A0A1P8NTI3, EC 2.3.1.-
  Cofactors: pantetheine 4'-phosphate
  Function: Non-reducing polyketide synthase; part of the gene cluster that mediates the biosynthesis of dibenzodioxocinones such as pestalotiollide B, a novel class of inhibitors against cholesterol ester transfer protein (CEPT) (PubMed:28005187, PubMed:31474098). The biosynthesis initiates from condensation of acetate and malonate units catalyzed by the non-reducing PKS pks8/GME11356. Pks8/GME11356 lacks a thioesterase (TE) domain, which is important to the cyclizing of the third ring of atrochrysone carboxylic acid, and the esterase GME11355 might play the role of TE and catalyzes the cyclization reaction of the C ring. The lactamase-like protein GME11357 (or other beta-lactamases in Pestalotiopsis microspora) probably hydrolyzes the thioester bond between the ACP of pks8/GME11356 and the intermediate to release atrochrysone carboxylic acid, which is spontaneously dehydrates to form endocrocin anthrone. Endocrocin anthrone is further converted to emodin via the endocrocin intermediate. Emodin is then oxidized by several enzymes such as the Baeyer-Villiger oxidase GME11358, the oxidoreductase GME11367, the short chain dehydrogenase/reductase GME11373, as well as by other oxidoreductases from the cluster, to modify the A and C rings and open the B ring, and finally yield monodictyphenone. The prenyltransferase GME11375 may catalyze the addition reaction between the C5 side chains and the carbon bone of dibenzodioxocinones. The remaining biochemical reactions to the final product dibenzodioxocinones should be methylation catalyzed by methyltransferase GME11366 and reduction and lactonization reaction catalyzed by a series of oxidordeuctases (Probable).
  Evidence for the pathway: experimental (PMID:31474098)
